UMP biosynthesis via de novo pathway in Lactococcus lactis subsp. cremoris (Streptococcus cremoris)

Class: Pyrimidine metabolism

Member: Dihydroorotate dehydrogenase A (fumarate), gene pyrDA, UniProt Q53ZE5, EC 1.3.98.1
  (S)-dihydroorotate + fumarate = orotate + succinate [RHEA:30059]
  Cofactors: FMN
  Location: Cytoplasm
